Reaction: H2O + Glutathione episulfonium ion <-> S-(2-Hydroxyethyl)glutathione (SABIO-RK)
Pathways: Metabolism of xenobiotics by cytochrome P450
KEGG Reaction: R07117